# Familial glucocorticoid deficiency
KEGG disease H00256
Category: Endocrine and metabolic disease

Familial glucocorticoid deficiency (FGD) is a rare autosomal recessive disease characterized by glucocorticoid deficiency despite high levels of plasma ACTH. Affected individuals typically present within the first few months of life with symptoms related to cortisol deficiency, including recurrent illnesses or infections, hypoglycemia, convulsions, failure to thrive and shock. The disease is life threatening if untreated. Glucocorticoid replacement is the recommended treatment. It has been reported that FGD is caused by mutation of the ACTH receptor (MC2R) and the accessory protein (MRAP).

Genes
* (GCCD1) MC2R (melanocortin 2 receptor)
* (GCCD2) MRAP (melanocortin 2 receptor accessory protein)
* (GCCD4) NNT (nicotinamide nucleotide transhydrogenase)
* (GCCD5) TXNRD2 (thioredoxin reductase 2)

Pathways
* Cortisol synthesis and secretion (hsa04927)

Networks
* CRH-ACTH-cortisol signaling (nt06310)

Classification
* Human diseases in ICD-11 classification > 05 Endocrine, nutritional or metabolic diseases > Endocrine diseases > Disorders of the adrenal glands or adrenal hormone system > 5A74  Adrenocortical insufficiency
* Pathway-based classification of diseases > Endocrine system > nt06310  CRH-ACTH-cortisol signaling

Comment
* See also H00257 Achalasia-Addisonianism-Alacrima syndrome.

Cross-references
* ICD-11: 5A74.Y
* MeSH: C565974 C564577 C563776
* OMIM: 202200 607398 609197 614736 617825

References
* Chan LF et al. Familial glucocorticoid deficiency: advances in the molecular understanding of ACTH action. Horm Res 69:75-82 (2008) doi:10.1159/000111810
* Cooray SN et al. Adrenocorticotropin resistance syndromes. Endocr Dev 13:99-116 (2008) doi:10.1159/000134828
* Metherell LA et al. The genetics of ACTH resistance syndromes. Best Pract Res Clin Endocrinol Metab 20:547-60 (2006) doi:10.1016/j.beem.2006.09.002
* Clark AJ et al. Familial glucocorticoid deficiency associated with point mutation in the adrenocorticotropin receptor. Lancet 341:461-2 (1993) PMID:8094489 [GCCD1]
* Metherell LA et al. Mutations in MRAP, encoding a new interacting partner of the ACTH receptor, cause familial glucocorticoid deficiency type 2. Nat Genet 37:166-70 (2005) PMID:15654338 [GCCD2]
* Meimaridou E et al. Mutations in NNT encoding nicotinamide nucleotide transhydrogenase cause familial glucocorticoid deficiency. Nat Genet 44:740-2 (2012) PMID:22634753 [GCCD4]
* Prasad R et al. Thioredoxin Reductase 2 (TXNRD2) mutation associated with familial glucocorticoid deficiency (FGD). J Clin Endocrinol Metab 99:E1556-63 (2014) PMID:24601690 [GCCD5]
